# LexA regulon

Organism: Bifidobacterium breve DSM 20213
Source: RegPrecise 3
Regulator type: Transcription factor
Regulation mode: repressor
Size: 10 genes in 7 operons
Method: comparative genomics reconstruction; positions are relative to the first gene's start codon

Regulated operons:
Operon lexA
  Sites: TCGAACAAGTGTTCTA at -136 (score 5.6); TCGAACATCTGTTCTT at -120 (score 5.4); TGGCACAAATGTTCGA at -100 (score 5); TCGAACAGATGTTTGA at -67 (score 5.7)
  lexA (BIFBRE_01804): SOS-response repressor and protease LexA (EC 3.4.21.88)
Operon ruvA-ruvB
  Site: TCGAACAGTTGTTCGA at -36 (score 6)
  ruvA (BIFBRE_01347): Holliday junction DNA helicase RuvA
  ruvB (BIFBRE_01348): Holliday junction DNA helicase RuvB
Operon recA
  Site: TCGAACAAATGTTCGC at -157 (score 5.7)
  recA (BIFBRE_01637): Recombinase A
Operon lhr
  Site: TCGAACATATGTGCGA at 22 (score 5.7)
  lhr (BIFBRE_01621): Probable ATP-dependent helicase lhr (EC 3.6.1.-)
Operon dinP1
  Site: TCGAACAAATGTTCGA at -8 (score 6.1)
  dinP1 (BIFBRE_00833): DNA polymerase IV (EC 2.7.7.7)
Operon uvrA-uvrA-uvrC
  Site: TCGAACATGTGTTCGA at -106 (score 6)
  uvrA (BIFBRE_01317): Excinuclease ABC subunit A
  uvrA (BIFBRE_01318): Excinuclease ABC subunit A
  uvrC (BIFBRE_01319): Excinuclease ABC subunit C
Operon rarA
  Site: TCGAACGTCTGTTCGA at -39 (score 5.9)
  rarA (BIFBRE_00563): Recombination factor protein RarA

Biological process: SOS response
Effector: DNA damage
Regulator family: LexA
Regulator locus tag: BIFBRE_01804
Regulog: LexA - Bifidobacteriaceae
